Ortholog: ATP-binding cassette, subfamily D (ALD), peroxisomal long-chain fatty acid import protein
KEGG ortholog K15628
Symbol: PXA
EC: 7.6.2.4

[Pathways]
ABC transporters (map02010)
Peroxisome (map04146)
Peroxisome - yeast (map04149)

[Genes in model organisms]
Saccharomyces cerevisiae (budding yeast): PXA2, PXA1
